YWA1 derivative biosynthetic gene cluster (FunBGCs FBGC00615)

Organism: Aspergillus oryzae RIB40
Core enzymes: NR-PKS

Genes, in cluster order
- AO090102000546 (BAE61568.1): laccase AO090102000546
- wA (AO090102000545; BAE61567.1): polyketide synthase wA

References: PMID 31655589, doi:10.1186/s12896-019-0567-x